Kojic acid
KEGG compound C14516
Also called: 5-Hydroxy-2-(hydroxymethyl)-4-pyrone

[Properties]
* Formula: C6H6O4
* Exact mass: 142.0266
* Mol weight: 142.11

[Cross-references]
* CAS: 501-30-4
* PubChem: 17395516
* ChEBI: 43572
* KNApSAcK: C00041026
* PDB-CCD: KOJ[PDBj]
* NIKKAJI: J1.564D
